Candidate Homo sapiens genes, from OCR of the figure and alias matching: FXN, GABPA, NFE2L2, GANAB, MEF2A, MYEF2, MEF2C, MEF2D, MEF2B, PDK1, PDPK1

Caption: In Friedreich ataxia patients, deposits of iron in NS have not been clearly reported and it remains a controversial topic, while some evidences point to a relocation of iron from neurons to glial cells. So far there are some hypotheses that explain the possible mechanisms of iron toxicity that lead to cellular dysfunction. The ROS-dependent hypothesis proposes the iron-mediated catalysis of ROS by Fenton reaction. Besides the impairment in ISC synthesis due to frataxin deficiency, the radical species can in turn damage the ISC of proteins generating new free iron that will participate in the Fenton reaction. Contributing to this cycle is the observation that the Nrf2 signaling is defective in some cells and models of the disease. Another recent hypothesis, independent of ROS production, was explored in Drosophila and mouse models. It suggests that the cellular dysfunction can be due to the activation of the PDK1/Mef2 (3-phosphoinositide dependent protein kinase-1/myocyte enhancer factor-2) pathway by means of an increase in sphingolipids synthesis. Both hypothesis as well as the relevance of ROS in the pathology of FRDA have partial support, since the evidence pointing to them vary depending on the study.
Paper: The Role of Iron in Friedreich’s Ataxia: Insights From Studies in Human Tissues and Cellular and Animal Models. José Vicente Llorens, et al. Front Neurosci. 2019;13:75. PMC6387962, F2
Pathway figure: In Friedreich ataxia patients, deposits of iron in NS have not been clearly reported and it remains a controversial topic, while some evidences point to a relocation of iron from neurons to glial cells
